# acyltransferase
KEGG ortholog K13663
Symbol: gumF
EC: 2.3.1.-

Pathways
  Exopolysaccharide biosynthesis (map00543)

Cross-references
  COG: COG3594

References
  Vorholter FJ et al. The genome of Xanthomonas campestris pv. campestris B100 and its use for the reconstruction of metabolic pathways involved in xanthan biosynthesis. J Biotechnol 134:33-45 (2008) PMID:18304669
